Curated chemical-gene interactions, Comparative Toxicogenomics Database
Organism: Ovis

Interactions in context:
- [PTGS1 protein results in increased metabolism of the compound] which results in increased chemical synthesis of prostaglandin G2 (PMID 7775455)

Compound: Arachidonic Acid (MeSH D016718)
